LIPOYL-ACP (cpd29324) in ModelSEED biochemistry

Consumed in:
- E2P-MONOMER + LIPOYL-ACP <=> ACP + ACEF-LIPOATE (rxn28545)
- E2O-MONOMER + LIPOYL-ACP <=> ACP + SUCB-LIPOATE (rxn28555)